Protein: Usp8 (ubiquitin specific peptidase 8)
Species: Mus musculus
Database: PhosphoSitePlus regulatory sites
Protein type: DEUBIQUITINASE; EC 3.4.19.12; Protease; Ubiquitin conjugating system; Ubiquitin-specific protease
UniProt: Q80U87

Modified sites with a known effect (2):
- S680 phosphorylation: SKLKRSYsSPDITQA | function: molecular association, regulation | protein binding: 14-3-3 beta (induced); 14-3-3 epsilon (induced) | PMID 16944949; 23333852
- T907 phosphorylation: TCRRRSRtFEAFMYL | domain UCH | function: enzymatic activity, induced | process: cell growth, altered | note: increases de-ubiquitation activity towards E3-ligase Nrdp1 and the ErbB3 receptor | PMID 17210635
